COL6A1 (collagen, type VI, alpha 1)
Signalling relations curated in SPIKE. Organism: Homo sapiens.

- Interacts with: LAMB1 (IP) [PMID 16713569]